SynGO synapse annotation of Rpl15
Organism: Mus musculus
Type: Gene Ontology causal activity model
Rationale: 18/5/2018 Pim rule: NAS_CPLX_1 rationale: Ribosomes are present in the axonal compartment (Fig.1, RL22 used as marker protein using the RiboTag mouse line; electron and fluorescence microscopy) and protein translation is shown to occur in this compartment (PMID:27321671). RL15 is a generally accepted constituent of the ribosome. No functions of RL15 are known independent from the ribosomal complex. Inference to term "translation (GO:0006412)" occurs_in "presynapse (GO:0098793)" is trivial. C_ref CC: SynGO ID #1681 ("presynaptic ribosome") P_inf CC: SynGO ID #3146 P_inf CC additional: - Distler et al.(2014), PMID:25211037, Table S1, prep:synapse Complex membership: RL15 protein is a fixed member of the 60S ribosomal subunit complex. - Shown in crystal structure (PMID:28138070, see Fig.1, name: eL15) - GO annotations to "structural constituent of ribosome (GO:0003735)" (ISO and IEA). Experimental description: "In-depth protein profiling of the postsynaptic density from mouse hippocampus using data-independent acquisition proteomics."

Annotated activities:
1. activity of Rpl15 [PMID 25211037]
   part of: translation at presynapse [PMID 25211037]

Gene products: Rpl15